Curated chemical-gene interactions, Comparative Toxicogenomics Database
Organism: Papio

Interactions in context:
- the compound inhibits the reaction [F2 protein results in increased expression of SERPINE1 mRNA] (PMID 9125671, 9579636)
- the compound inhibits the reaction [F2 protein results in increased expression of SERPINE1 protein] (PMID 9579636)
- the compound inhibits the reaction [F2 protein results in increased secretion of SERPINE1 protein] (PMID 9125671)

Compound: bivalirudin (MeSH C074619)
